D-Arginine and D-Ornithine Metabolism
Source: PathBank, through Pathway Commons. Organism: Homo sapiens.
The pairs below are inferred automatically from reactions and complexes. Any citations are for those, not for the pair itself.

Network:
Each of D-arginine, D-ornithine is consumed under control of DAO.
D-arginine is used to produce 5-guanidino-2-oxopentanoic acid zwitterion, ammonia, hydrogen peroxide.
D-ornithine is used to produce 5-amino-2-oxopentanoic acid, ammonia, hydrogen peroxide.
urea is used to produce 5-guanidino-2-oxopentanoic acid zwitterion.
1-pyrroline-2-carboxylic acid is used to produce 5-amino-2-oxopentanoic acid.
5-amino-2-oxopentanoic acid is used to produce 1-pyrroline-2-carboxylic acid, 5-guanidino-2-oxopentanoic acid zwitterion.
5-guanidino-2-oxopentanoic acid zwitterion is used to produce 5-amino-2-oxopentanoic acid, urea.
DAO controls production of 5-guanidino-2-oxopentanoic acid zwitterion, ammonia; hydrogen peroxide [PMID 8103425, 9153402, 16141519, 16616139, 17088322]; 5-amino-2-oxopentanoic acid [PMID 8103425, 9153402].
urea reacts with 5-amino-2-oxopentanoic acid.

Genes (1): DAO
Small molecules (8): 1-pyrroline-2-carboxylic acid; 5-amino-2-oxopentanoic acid; 5-guanidino-2-oxopentanoic acid zwitterion; D-arginine; D-ornithine; ammonia; hydrogen peroxide; urea